One subsystem of Recon3D, a genome-scale metabolic model of Homo sapiens, version 3.01: 107 reactions and 75 genes.

reaction | equation | compartment | EC | gene rule | PMID
Beta-Carotene Dioxygenase | Oxygen + Beta-Carotene -> 2 Retinal | cytosol | 1.14.99.36 | BCO1 | 10799297, 11401432, 1503811
Retinal Dehydrogenase | H2O + NAD+ + Retinal -> 2 H+ + NADH + All-Trans-Retinoate | cytosol | 1.2.1.36 | - | 1503811
4-Oxo-Retinoic Acid Formation (Oxidation) | Oxygen + 2 All-Trans-Retinoate -> 2 4-Oxo-13-Cis-Retinoate | cytosol | - | - | 1503811
13-Cis-4-Oxo-Retinoic Acid Isomerase | 4-Oxo-13-Cis-Retinoate <-> 13-Cis-Oxo-Retinoic Acid | cytosol | 1.2.1.36 | - | 1503811
Retinoic Acid Hydroxylation (P450) | Oxygen + H+ + NADPH + All-Trans-Retinoate -> H2O + NADP+ + 4 Hydroxy Retinoic Acid | cytosol | 1.14.14.1 | - | 1503811
13-Cis-Retinoic Acid Isomerase | All-Trans-Retinoate <-> 13-Cis-Retinoate | cytosol | - | GSTM1 or GSTM1 | 1503811, 9677409, 9806904
13-Cis-4-Oxo-Retinoic Acid Formation (Oxidation) | Oxygen + 2 13-Cis-Retinoate -> 2 13-Cis-Oxo-Retinoic Acid | cytosol | - | - | 1503811
RE1942 | 2 Oxygen + 2 H+ + 2 NADPH + 13-Cis-Retinoate -> 3 H2O + 2 NADP+ + 4-Oxo-13-Cis-Retinoate | cytosol | 2.3.1.154 | - | 10823918, 12091498
Glucuronosyltransferase | Uridine-5'-Diphosphate-Glucuronate + 13-Cis-Retinoate -> Uridine Diphosphate + 13-Cis-Retinoyl Glucuronide | cytosol | 2.4.1.17 | UGT1A1 | 10702251
RE2248 | Oxygen + H+ + NADPH + 13-Cis-Retinoate -> H2O + NADP+ + 5,6-Epoxy-13-Cis-Retinoate | cytosol | - | - | 11221542
RE2249 | Oxygen + H+ + NADPH + 13-Cis-Retinoate -> H2O + NADP+ + 5,8-Epoxy-13-Cis-Retinoate | cytosol | 2.3.1.13 | - | 11221542
Retinoyl Coenzyme A Formation | ATP + CoA + All-Trans-Retinoate -> AMP + Diphosphate + Retinoyl Coenzyme A | cytosol | 1.1.1.105 | - | 1503811
RE1943 | Oxygen + H+ + NADPH + All-Trans-Retinoate -> H2O + NADP+ + 18-Hydroxy-All-Trans-Retinoate | cytosol | 2.3.1.154 | - | 10823918, 12091498
RE2658 | All-Trans-Retinoate <-> 9-Cis-Retinoate | cytosol | - | - | 9647871
RE1907 | 9-Cis-Retinoate <-> 9,13-Cis-Retinoate | cytosol | 1.1.1.184 | - | 9380738
RE1941 | 2 Oxygen + 2 H+ + 2 NADPH + 9-Cis-Retinoate -> 3 H2O + 2 NADP+ + 4-Oxo-9-Cis-Retinoate | cytosol | 3.1.2.2 | - | 10823918, 12091498
Glucuronosyltransferase | Uridine-5'-Diphosphate-Glucuronate + 4-Oxo-9-Cis-Retinoate -> Uridine Diphosphate + 4-Oxo-9-Cis-Retinoyl-Beta-Glucuronide | cytosol | 2.4.1.17 | UGT1A1 | 8295481
RE2252 | H+ + NADPH + 4-Oxo-9-Cis-Retinoate <-> NADP+ + 9-Cis-4-Oxo-13,14-Dihydro-Retinoate | cytosol | 2.1.1.6 | - | 12117568
Glucuronosyltransferase | Uridine-5'-Diphosphate-Glucuronate + 9-Cis-Retinoate -> Uridine Diphosphate + 9-Cis-Retinoyl-Beta-D-Glucuronide | cytosol | 2.4.1.17 | UGT1A1 | 8295481
HMR_6700 | Oxygen + H+ + NADPH + All-Trans-Retinoate -> H2O + NADP+ + 4-Hydroxy-All-Trans-Retinoate | cytosol | 1.14.-.- | CYP26A1 | -
HMR_6702 | Oxygen + H+ + NADPH + 4-Hydroxy-All-Trans-Retinoate -> 2 H2O + NADP+ + 4-Oxo-All-Trans-Retinoate | cytosol | 1.14.-.- | CYP26B1 | -
Glucuronosyltransferase | Uridine-5'-Diphosphate-Glucuronate + 4-Hydroxy-All-Trans-Retinoate -> H+ + Uridine Diphosphate + Rac-4-Hydroxy-4-O-(Beta-D-Glucuronide)-All-Trans-Retinoate | cytosol | 2.4.1.17 | UGT2B10 or UGT2A3 or UGT2B28 or UGT3A1 or UGT2B4 or UGT1A6 or UGT3A2 or UGT2B7 or UGT2A1 or UGT2B15 or UGT2B17 or UGT2B11 or UGT1A5 or UGT1A9 or UGT1A1 or UGT1A8 or UGT1A10 or UGT1A3 or UGT1A7 or UGT1A4 | -
Retinal Dehydrogenase (NADPH) | H2O + NADP+ + Retinal -> 2 H+ + NADPH + All-Trans-Retinoate | cytosol | 1.2.3.1 | - | 1503811
Retinal Isomerase (11-Cis) | Retinal <-> 11-Cis-Retinal | cytosol | 5.2.1.3 | - | 1503811
Retinol Dehydrogenase (11-Cis, NADH) | NAD+ + 11-Cis-Retinol <-> H+ + NADH + 11-Cis-Retinal | cytosol | 1.1.1.105 | RDH5 | 12226107, 1503811, 7836368
RE1905 | Oxygen + H+ + NADPH + 11-Cis-Retinal -> H2O + NADP+ + 4-Oh-9-Cis-Retinal | cytosol | 2.5.1.18 | - | 9647871
Unspecific Monooxygenase | Oxygen + NADPH + 4-Oh-9-Cis-Retinal -> H2O + H+ + NADP+ + 4-Oxo-9-Cis-Retinal | cytosol | 1.14.14.1 | CYP1A2 | -
Retinal Isomerase (9-Cis) | Retinal <-> All-Trans-Retinal | cytosol | 5.2.1.3 | - | 1503811
Retinol Dehydrogenase (9-Cis, NADH) | NAD+ + 9-Cis-Retinol <-> H+ + NADH + All-Trans-Retinal | cytosol | 1.1.1.105 | RDH5 | 12226107, 1503811, 7836368, 9115228
RE1906 | Oxygen + H+ + NADPH + All-Trans-Retinal -> H2O + NADP+ + 4-Oh-Retinal | cytosol | 2.5.1.18 | - | 9647871
Unspecific Monooxygenase | Oxygen + H+ + NADPH + All-Trans-Retinal -> H2O + NADP+ + 4-Oh-9-Cis-Retinal | cytosol | 1.14.14.1 | CYP1A2 | 9647871
Retinol Dehydrogenase (All-Trans) | NAD+ + Retinol <-> H+ + NADH + Retinal | cytosol | 1.1.1.105 | RDH5 or RDH16 | 10329026, 12226107, 12534290, 1503811
Unspecific Monooxygenase | Oxygen + H+ + NADPH + Retinal -> H2O + NADP+ + 4-Oh-Retinal | cytosol | 1.14.14.1 | CYP1A2 | 9647871
HMR_6690 | H2O + H+ + N-Retinylidene-Alpha-Phosphatidylethanolamine <-> Retinal + Phosphatidylethanolamine | cytosol | 3.6.1.15 | - | -
HMR_6691 | H2O + Dihydro-A2PE <-> H+ + Retinal + N-Retinylidene-Alpha-Phosphatidylethanolamine | cytosol | 4.1.1.17 | - | -
HMR 6672 | 13-Cis-Retinal <-> Retinal | cytosol | 5.1.3.2 | - | 9647871
Retinyl Ester Hydrolase (9-Cis), Extracellular | H2O + Fatty Acid 9-Cis-Retinol -> H+ + 9-Cis-Retinol + R Total 2 Position | extracellular space | 2.7.1.47 | - | 1503811
Retinyl Ester Hydrolase (11-Cis), Extracellular | H2O + Fatty Acid 11-Cis-Retinol -> H+ + 11-Cis-Retinol + R Total 2 Position | extracellular space | 1.1.1.105 | - | 1503811
Retinyl Ester Hydrolase, Extracellular | H2O + Fatty Acid Retinol -> H+ + Retinol + R Total 2 Position | extracellular space | 1.1.1.105 | - | 1503811
RE1938 | Oxygen + H+ + NADPH + Retinol -> H2O + NADP+ + 4-Hydroxyvitamin A1 | endoplasmic reticulum | 3.1.2.2 | CYP26B1 | 9581846
Glucuronosyltransferase | Uridine-5'-Diphosphate-Glucuronate + Rac-5,6-Epoxy-Retinoate -> Uridine Diphosphate + Rac-5,6-Epoxy-Retinoyl-Beta-D-Glucuronide | cytosol | 2.4.1.17 | UGT1A1 | 10702251
Glucuronosyltransferase | Uridine-5'-Diphosphate-Glucuronate + Rac-5,6-Epoxy-Retinoate -> Uridine Diphosphate + Rac-5,6-Epoxy-Retinoyl-Beta-D-Glucuronide | endoplasmic reticulum | 2.4.1.17 | UGT1A9 or UGT2B11 or UGT2B17 or UGT2B4 or UGT2B7 or UGT1A6 or UGT1A4 or UGT1A3 or UGT1A5 or UGT2B10 or UGT2B15 or UGT2B28 or UGT1A7 or UGT1A10 or UGT1A1 | 10702251
Glucuronosyltransferase | Uridine-5'-Diphosphate-Glucuronate + 4-Hydroxy-All-Trans-Retinyl Acetate -> H+ + Uridine Diphosphate + Rac-4-Hydroxy-4-O-(Beta-D-Glucuronide)-All-Trans-Retinyl Acetate | cytosol | 2.4.1.17 | UGT1A1 | 10702251
Glucuronosyltransferase | Uridine-5'-Diphosphate-Glucuronate + 4-Hydroxy-All-Trans-Retinyl Acetate -> H+ + Uridine Diphosphate + Rac-4-Hydroxy-4-O-(Beta-D-Glucuronide)-All-Trans-Retinyl Acetate | endoplasmic reticulum | 2.4.1.17 | UGT1A9 or UGT2B11 or UGT2B17 or UGT2B4 or UGT2B7 or UGT1A6 or UGT1A4 or UGT1A3 or UGT1A5 or UGT2B10 or UGT2B15 or UGT2B28 or UGT1A7 or UGT1A10 or UGT1A1 | 10702251
RE2152 | H2O + 2 NAD+ + Vitamin A2 <-> 3 H+ + 2 NADH + All-Trans-3,4-Didehydroretinoate | cytosol | 1.14.99.1 | - | 9647871
RE2250 | 13,14-Epoxy-Retinol <-> 14-Hydroxy-4,14-Retro-Retinol | cytosol | 2.1.1.6 | - | 9647871
RE2452 | H2O + 13,14-Epoxy-Retinol <-> 13,14-Dihydroxy-Retinol | cytosol | - | - | 7642543
NADP-Retinol Dehydrogenase | NADP+ + Retinol -> H+ + NADPH + Retinal | endoplasmic reticulum | 1.1.1.300 | RDH11 or DHRS9 or RDH8 or RDH10 or RDH12 or DHRS3 | -
RE1906 | Oxygen + H+ + NADPH + Retinal -> H2O + NADP+ + 4-Oh-Retinal | endoplasmic reticulum | 1.1.1.184 | CYP1A2 | 9647871
RE2651 | Retinal <-> All-Trans-Retinal | endoplasmic reticulum | 2.5.1.18 | - | 9647871
Retinal Dehydrogenase | H2O + NAD+ + All-Trans-Retinal <-> 2 H+ + NADH + 9-Cis-Retinoate | endoplasmic reticulum | 1.2.1.36 | - | 10559215, 11007799, 11279029
RE1941 | 2 Oxygen + 2 H+ + 2 NADPH + 9-Cis-Retinoate -> 3 H2O + 2 NADP+ + 4-Oxo-9-Cis-Retinoate | endoplasmic reticulum | 3.1.2.2 | CYP26B1 | 10823918, 12091498
Glucuronosyltransferase | Uridine-5'-Diphosphate-Glucuronate + 4-Oxo-9-Cis-Retinoate -> Uridine Diphosphate + 4-Oxo-9-Cis-Retinoyl-Beta-Glucuronide | endoplasmic reticulum | 2.4.1.17 | UGT1A9 or UGT2B11 or UGT2B17 or UGT2B4 or UGT2B7 or UGT1A6 or UGT1A4 or UGT1A3 or UGT1A5 or UGT2B10 or UGT2B15 or UGT2B28 or UGT1A7 or UGT1A10 or UGT1A1 | 8295481
Glucuronosyltransferase | Uridine-5'-Diphosphate-Glucuronate + 9-Cis-Retinoate -> Uridine Diphosphate + 9-Cis-Retinoyl-Beta-D-Glucuronide | endoplasmic reticulum | 2.4.1.17 | UGT1A9 or UGT2B11 or UGT2B17 or UGT2B4 or UGT2B7 or UGT1A6 or UGT1A4 or UGT1A3 or UGT1A5 or UGT2B10 or UGT2B15 or UGT2B28 or UGT1A7 or UGT1A10 or UGT1A1 | 8295481
RE2658 | All-Trans-Retinoate <-> 9-Cis-Retinoate | endoplasmic reticulum | 3.2.1.31 | - | 9647871
RE1905 | Oxygen + H+ + NADPH + All-Trans-Retinal -> H2O + NADP+ + 4-Oh-9-Cis-Retinal | endoplasmic reticulum | 2.5.1.18 | CYP1A2 | 9647871
Unspecific Monooxygenase | Oxygen + NADPH + 4-Oh-9-Cis-Retinal -> H2O + H+ + NADP+ + 4-Oxo-9-Cis-Retinal | endoplasmic reticulum | 1.14.14.1 | CYP1A2 | -
RE2655 | Retinal <-> 13-Cis-Retinal | endoplasmic reticulum | 1.6.5.5 | - | 9647871
Retinal Dehydrogenase | H2O + NAD+ + 13-Cis-Retinal <-> 2 H+ + NADH + 13-Cis-Retinoate | endoplasmic reticulum | 1.2.1.36 | - | 10559215, 11007799
UDP-Glucuronosyltransferase 1-10 Precursor, Microsomal (13-Cis) | 13-Cis-Retinoate + Uridine-5'-Diphosphate-Glucuronate -> Uridine Diphosphate + 13-Cis-Retinoyl Glucuronide | endoplasmic reticulum | 2.4.1.17 | UGT1A8 or UGT1A10 or UGT1A9 or UGT2B11 or UGT2B17 or UGT2B4 or UGT1A6 or UGT1A4 or UGT1A3 or UGT1A5 or UGT2B10 or UGT2B15 or UGT2B28 or UGT1A7 or UGT1A1 | 14704335, 1503811
RE1942 | 2 Oxygen + 2 H+ + 2 NADPH + 13-Cis-Retinoate -> 3 H2O + 2 NADP+ + 4-Oxo-13-Cis-Retinoate | endoplasmic reticulum | 2.3.1.154 | CYP26B1 | 10823918, 12091498
RE2659 | All-Trans-Retinoate <-> 13-Cis-Retinoate | endoplasmic reticulum | 3.2.1.31 | - | 9647871
HMR_6682 | Oxygen + H+ + NADPH + 13-Cis-Retinoate -> H2O + NADP+ + 4-Oxo-13-Cis-Retinoate | endoplasmic reticulum | 1.14.-.- | CYP26B1 | 12091498, 10823918
HMR_6684 | Oxygen + H+ + NADPH + 13-Cis-Retinoate -> H2O + NADP+ + 5,6-Epoxy-13-Cis-Retinoate | endoplasmic reticulum | 1.14.-.- | CYP26B1 | 11221542
Glucuronosyltransferase | Uridine-5'-Diphosphate-Glucuronate + 5,6-Epoxy-13-Cis-Retinoate -> Uridine Diphosphate + Rac-5,6-Epoxy-Retinoyl-Beta-D-Glucuronide | endoplasmic reticulum | 2.4.1.17 | UGT2B10 or UGT2A3 or UGT2B28 or UGT3A1 or UGT2B4 or UGT1A6 or UGT3A2 or UGT2B7 or UGT2A1 or UGT2B15 or UGT2B17 or UGT2B11 or UGT1A5 or UGT1A9 or UGT1A1 or UGT1A8 or UGT1A10 or UGT1A3 or UGT1A7 or UGT1A4 | 10702251
RE1904 | Oxygen + H+ + NADPH + 13-Cis-Retinal -> H2O + NADP+ + 4-Oh-13-Cis-Retinal | endoplasmic reticulum | 2.5.1.18 | CYP26A1 | 9647871
Retinal Dehydrogenase | H2O + NAD+ + 13-Cis-Retinal <-> 2 H+ + NADH + All-Trans-Retinoate | endoplasmic reticulum | 1.2.1.36 | - | 10559215
UDP-Glucuronosyltransferase 1-10 Precursor, Microsomal | All-Trans-Retinoate + Uridine-5'-Diphosphate-Glucuronate -> Uridine Diphosphate + Retinoyl Glucuronide | endoplasmic reticulum | 2.4.1.17 | UGT1A10 or UGT1A8 | 15117964, 9295054
RE1943 | Oxygen + H+ + NADPH + All-Trans-Retinoate -> H2O + NADP+ + 18-Hydroxy-All-Trans-Retinoate | endoplasmic reticulum | 2.3.1.65 | CYP26B1 | 10823918, 12091498
HMR_6701 | Oxygen + H+ + NADPH + All-Trans-Retinoate -> H2O + NADP+ + 4-Hydroxy-All-Trans-Retinoate | endoplasmic reticulum | 1.14.-.- | CYP26A1 | -
HMR_6703 | Oxygen + NADPH + 4-Hydroxy-All-Trans-Retinoate -> H2O + H+ + NADP+ + 4-Oxo-All-Trans-Retinoate | endoplasmic reticulum | 1.14.-.- | CYP26B1 | -
Glucuronosyltransferase | Uridine-5'-Diphosphate-Glucuronate + 4-Hydroxy-All-Trans-Retinoate -> H+ + Uridine Diphosphate + Rac-4-Hydroxy-4-O-(Beta-D-Glucuronide)-All-Trans-Retinoate | endoplasmic reticulum | 2.4.1.17 | UGT2B10 or UGT2A3 or UGT2B28 or UGT3A1 or UGT2B4 or UGT1A6 or UGT3A2 or UGT2B7 or UGT2A1 or UGT2B15 or UGT2B17 or UGT2B11 or UGT1A5 or UGT1A9 or UGT1A1 or UGT1A8 or UGT1A10 or UGT1A3 or UGT1A7 or UGT1A4 | -
Retinal:NAD+ Oxidoreductase | H2O + NAD+ + Retinal -> 2 H+ + NADH + All-Trans-Retinoate | endoplasmic reticulum | 1.2.1.36 | ALDH1A2 or ALDH1A1 | -
Alcohol Dehydrogenase | NAD+ + Retinol -> H+ + NADH + Retinal | endoplasmic reticulum | 1.1.1.1, 1.1.1.105 | HSD17B6 or RDH5 or ADHFE1 or SDR16C5 or ADH6 or ADH1A or ADH7 or ADH1B or ADH5 or ADH4 or ADH1C | -
HMR_6692 | 2 H+ + FAD + Dihydro-A2PE <-> FADH2 + N-Retinylidene-N-Retinyl-Alpha-Phosphatidylethanolamine | cytosol | 1.11.1.6 | - | -
HMR_6693 | H2O + N-Retinylidene-N-Retinyl-Alpha-Phosphatidylethanolamine <-> N-Retinylidene-N-Retinylethanolamine + Phosphatidate-Ld-Pe-Pool | cytosol | 1.13.11.6 | - | -
RE2138 | N-Retinylidene-N-Retinylethanolamine <-> Iso-A2E(13-Cis) | cytosol | - | - | 10852960, 11756445
RE2139 | N-Retinylidene-N-Retinylethanolamine <-> Iso-A2E(11-Cis) | cytosol | - | - | 10852960, 11756445
RE2140 | N-Retinylidene-N-Retinylethanolamine <-> Iso-A2E(9-Cis) | cytosol | - | - | 10852960, 11756445
RE2141 | N-Retinylidene-N-Retinylethanolamine <-> Iso-A2E(9,13-Di-Cis) | cytosol | 2.3.1.1 | - | 10852960, 11756445
RE2202 | N-Retinylidene-N-Retinylethanolamine <-> Iso-A2E(9-Cis) | cytosol | - | - | 10852960, 11756445
RE2203 | N-Retinylidene-N-Retinylethanolamine <-> Iso-A2E(11-Cis) | cytosol | - | - | 10852960, 11756445
Lecithin Retinol Acyltransferase | Phosphatidylcholine + Retinol -> 1-Acyl-Sn-Glycero-3-Phosphocholine + Fatty Acid Retinol | cytosol | - | LRAT | 14596594, 1503811, 15474300
Retinyl Ester Hydrolase | H2O + Fatty Acid Retinol -> H+ + R Total 2 Position + Retinol | cytosol | - | PNPLA4 | 1503811, 15955102
Retinol Dehydrogenase (All-Trans, NADPH) | NADP+ + Retinol -> H+ + NADPH + Retinal | cytosol | 1.1.1.105 | RDH10 or RDH13 or RDH12 or RDH11 or SDR16C5 or RDH14 or RDH8 | 12226107, 12372410, 12407145, 1503811, 15258582, 15322982
Retinol Acyltransferase | R Total 2 Coenzyme A + Retinol -> CoA + Fatty Acid Retinol | cytosol | 2.3.1.76 | - | 1503811
Retinol Isomerase (11-Cis) | Retinol <-> 11-Cis-Retinol | cytosol | 5.2.1.7 | - | 1503811
Lecithin Retinol Acyltransferase (11-Cis) | Phosphatidylcholine + 11-Cis-Retinol -> 1-Acyl-Sn-Glycero-3-Phosphocholine + Fatty Acid 11-Cis-Retinol | cytosol | 1.14.14.1 | - | 1503811
Retinyl Ester Hydrolase (11-Cis) | H2O + Fatty Acid 11-Cis-Retinol -> H+ + R Total 2 Position + 11-Cis-Retinol | cytosol | - | - | 1503811
Retinol Dehydrogenase (11-Cis, NADPH) | NADP+ + 11-Cis-Retinol -> H+ + NADPH + 11-Cis-Retinal | cytosol | 1.1.1.105 | RDH13 or RDH12 or RDH11 or RDH14 or SDR16C5 | 12226107, 12372410, 1503811, 15258582, 15322982
Phosphatidylcholine-Retinol O-Acyltransferase | Phosphatidylcholine + 11-Cis-Retinol -> 2-Acyl-Sn-Glycero-3-Phosphocholine + 11-Cis-Retinyl-Palmitate | cytosol | 2.3.1.135, 2.3.1.75 | DGAT2 or RBP2 or RBP1 or LRAT or AWAT2 or DGAT1 or AWAT1 | -
Long-Chain-Alcohol O-Fatty-Acyltransferase | Palmitoyl Coenzyme A (N-C16:0 Coenzyme A) + 11-Cis-Retinol <-> CoA + 11-Cis-Retinyl-Palmitate | cytosol | 2.3.1.75, 2.3.1.76, 2.3.1.135 | DGAT2 or AWAT2 or DGAT1 or LRAT or AWAT1 | -
Retinol Isomerase (9-Cis) | Retinol <-> 9-Cis-Retinol | cytosol | 5.2.1.7 | - | 1503811
Lecithin Retinol Acyltransferase (9-Cis) | Phosphatidylcholine + 9-Cis-Retinol -> 1-Acyl-Sn-Glycero-3-Phosphocholine + Fatty Acid 9-Cis-Retinol | cytosol | 5.4.99.7 | - | 1503811
Retinyl Ester Hydrolase (9-Cis) | H2O + Fatty Acid 9-Cis-Retinol -> H+ + R Total 2 Position + 9-Cis-Retinol | cytosol | - | - | 1503811
Retinol Dehydrogenase (9-Cis, NADPH) | NADP+ + 9-Cis-Retinol -> H+ + NADPH + All-Trans-Retinal | cytosol | 1.1.1.105 | SDR16C5 or RDH13 or RDH12 or RDH11 or RDH14 or RDH8 | 12226107, 12372410, 12435598, 1503811, 15258582, 15322982
Retinol Isomerase (13-Cis) | Retinol <-> 13-Cis-Retinol | cytosol | 5.2.1.7 | - | 11606944
Retinol Dehydrogenase (13-Cis, NADH) | NAD+ + 13-Cis-Retinol <-> H+ + NADH + 13-Cis-Retinal | cytosol | 1.1.1.105 | RDH5 | 9115228
Retinal Dehydrogenase | H2O + NAD+ + 13-Cis-Retinal -> 2 H+ + NADH + 13-Cis-Retinoate | cytosol | - | - | 11606944
Retinal Dehydrogenase (NADPH) | H2O + NADP+ + 13-Cis-Retinal -> 2 H+ + NADPH + 13-Cis-Retinoate | cytosol | - | - | 11606944
RE1904 | Oxygen + H+ + NADPH + 13-Cis-Retinal -> H2O + NADP+ + 4-Oh-13-Cis-Retinal | cytosol | 2.5.1.18 | - | 9647871
RE1938 | Oxygen + H+ + NADPH + Retinol -> H2O + NADP+ + 4-Hydroxyvitamin A1 | cytosol | 3.1.2.2 | - | 9581846
RE2251 | Retinol <-> H2O + Anhydroretinol | cytosol | 2.1.1.6 | - | 9581846
HMR_6634 | Oxygen + NADPH + Retinol -> H2O + H+ + NADP+ + 4-Oxoretinol | cytosol | 1.14.-.- | CYP26A1 | -
Phosphatidylcholine-Retinol O-Acyltransferase | H+ + Phosphatidylcholine + Retinol -> 2-Acyl-Sn-Glycero-3-Phosphocholine + Retinyl Ester | cytosol | 2.3.1.135, 2.3.1.75 | DGAT2 or RBP2 or RBP1 or LRAT or AWAT2 or DGAT1 or AWAT1 | -
Carboxylesterase | H2O + Retinyl Ester -> Retinol + Fatty Acid 11-Cis-Retinol | cytosol | 3.1.1.1, 3.1.1.3 | PNPLA4 or LIPE or PNPLA3 or LIPG or AADAC or DAGLA or RBP4 or CES5A or DAGLB or PNLIPRP2 or LIPC or CEL or CES3 or CES2 or PNLIP or PNPLA2 or LIPF or PNLIPRP1 or CES1 or PNLIPRP3 | -
All-Trans-Retinyl Ester Acylhydrolase, 11-Cis-Retinol Forming | H2O + Retinyl Ester -> Fatty Acid 11-Cis-Retinol + 11-Cis-Retinol | cytosol | 3.1.1.64 | RPE65 | -

Subsystem: Vitamin A metabolism